# Carnitinyl-CoA dehydratase (caiD, b0036, UniProt P31551); also called Crotonobetainyl-CoA hydratase

Organism: Escherichia coli K-12 MG1655
EC: 4.2.1.149
General function: Involved in hydro-lyase activity
Specific function: Catalyzes the reversible dehydration of L-carnitinyl-CoA to crotonobetainyl-CoA

## Reactions
L-Carnitinyl-CoA <=> D-Carnitinyl-CoA (PMID 21988831)

## Metabolites
(E)-4-(Trimethylammonio)but-2-enoyl-CoA; Crotonobetainyl-CoA; D-Carnitinyl-CoA; L-Carnitinyl-CoA; Water

## Gene Ontology
Function: catalytic activity
Process: metabolic process

## References
PMID 9278503, PMID 7815937, PMID 11551212, PMID 16738553, PMID 1630901